A mathematical model (Homo sapiens)


Species
- M_1 [gut]: symbol M_1; initial 0.0434326; CHEBI:50211
- M_2 [enterocyte]: symbol M_2; initial 0.0430026; CHEBI:50211
- M_4 [liver]: symbol M_4; initial 1.36312; CHEBI:50211
- M_5 [blood]: symbol M_5; initial 3.36199; CHEBI:50211
- M_6 [liver]: symbol M_6; initial 920.458; CHEBI:50211
- M_7 [other]: symbol M_7; initial 52.6607; CHEBI:50211
- M_1^* [gut tracer]: symbol M_1_0; initial 1; CHEBI:50211
- M_2^* [enterocyte tracer]: symbol M_2_0; initial 0; CHEBI:50211
- M_4^* [liver tracer]: symbol M_4_0; initial 0; CHEBI:50211
- M_5^* [blood tracer]: symbol M_5_0; initial 0; CHEBI:50211
- M_6^* [liver tracer]: symbol M_6_0; initial 0; CHEBI:50211
- M_7^* [other tracer]: symbol M_7_0; initial 0; CHEBI:50211
- M_3,1 [delay]: symbol M_3_1; initial 0.0208731; CHEBI:50211
- M_3,2 [delay]: symbol M_3_2; initial 0.0208731; CHEBI:50211
- M_3,3 [delay]: symbol M_3_3; initial 0.0208731; CHEBI:50211
- M_3,4 [delay]: symbol M_3_4; initial 0.0208731; CHEBI:50211
- M_3,5 [delay]: symbol M_3_5; initial 0.0208731; CHEBI:50211
- M_3,6 [delay]: symbol M_3_6; initial 0.0208731; CHEBI:50211
- M_3,7 [delay]: symbol M_3_7; initial 0.0208731; CHEBI:50211
- M_3,8 [delay]: symbol M_3_8; initial 1.29008; CHEBI:50211
- M_3,1^* [delay tracer]: symbol M_3_1_0; initial 0; CHEBI:50211
- M_3,2^* [delay tracer]: symbol M_3_2_0; initial 0; CHEBI:50211
- M_3,3^* [delay tracer]: symbol M_3_3_0; initial 0; CHEBI:50211
- M_3,4^* [delay tracer]: symbol M_3_4_0; initial 0; CHEBI:50211
- M_3,5^* [delay tracer]: symbol M_3_5_0; initial 0; CHEBI:50211
- M_3,6^* [delay tracer]: symbol M_3_6_0; initial 0; CHEBI:50211
- M_3,7^* [delay tracer]: symbol M_3_7_0; initial 0; CHEBI:50211
- M_3,8^* [delay tracer]: symbol M_3_8_0; initial 0; CHEBI:50211
- M_8,1 [delay]: symbol M_8_1; initial 0.00423467; CHEBI:50211
- M_8,2 [delay]: symbol M_8_2; initial 0.00423467; CHEBI:50211
- M_8,3 [delay]: symbol M_8_3; initial 0.00423467; CHEBI:50211
- M_8,4 [delay]: symbol M_8_4; initial 0.00423467; CHEBI:50211
- M_8,5 [delay]: symbol M_8_5; initial 0.00423467; CHEBI:50211
- M_8,6 [delay]: symbol M_8_6; initial 0.00423467; CHEBI:50211
- M_8,7 [delay]: symbol M_8_7; initial 0.00423467; CHEBI:50211
- M_8,8 [delay]: symbol M_8_8; initial 0.651487; CHEBI:50211
- M_8,1^* [delay tracer]: symbol M_8_1_0; initial 0; CHEBI:50211
- M_8,2^* [delay tracer]: symbol M_8_2_0; initial 0; CHEBI:50211
- M_8,3^* [delay tracer]: symbol M_8_3_0; initial 0; CHEBI:50211
- M_8,4^* [delay tracer]: symbol M_8_4_0; initial 0; CHEBI:50211
- M_8,5^* [delay tracer]: symbol M_8_5_0; initial 0; CHEBI:50211
- M_8,6^* [delay tracer]: symbol M_8_6_0; initial 0; CHEBI:50211
- M_8,7^* [delay tracer]: symbol M_8_7_0; initial 0; CHEBI:50211
- M_8,8^* [delay tracer]: symbol M_8_8_0; initial 0; CHEBI:50211

Reactions
1. u_1: (nothing) => M_1 [gut]
   rate = U_1
2. l_2_1: M_1 [gut] => M_2 [enterocyte]
   rate = L_2_1 * M_1
3. w_1: M_1 [gut] => (nothing)
   rate = W_1 * M_1
4. l_3_2: M_2 [enterocyte] => M_3,1 [delay]
   rate = L_3_2 * M_2
5. l_5_2: M_2 [enterocyte] => M_5 [blood]
   rate = L_5_2 * M_2
6. l_4_3: M_3,8 [delay] => M_4 [liver]
   rate = L_4_3 * M_3_8
7. l_5_4: M_4 [liver] => M_5 [blood]
   rate = L_5_4 * M_4
8. l_6_5: M_5 [blood] => M_6 [liver]
   rate = L_6_5 * M_5
9. l_5_6: M_6 [liver] => M_5 [blood]
   rate = L_5_6 * M_6
10. l_7_5: M_5 [blood] => M_7 [other]
   rate = L_7_5 * M_5
11. l_5_7: M_7 [other] => M_5 [blood]
   rate = L_5_7 * M_7
12. w_6: M_6 [liver] => (nothing)
   rate = W_6 * M_6
13. l_8_5: M_5 [blood] => M_8,1 [delay]
   rate = L_8_5 * M_5
14. w_8: M_8,8 [delay] => (nothing)
   rate = W_8 * M_8_8
15. l_2_1_0: M_1^* [gut tracer] => M_2^* [enterocyte tracer]
   rate = L_2_1 * M_1_0
16. w_1_0: M_1^* [gut tracer] => (nothing)
   rate = W_1 * M_1_0
17. l_3_2_0: M_2^* [enterocyte tracer] => M_3,1^* [delay tracer]
   rate = L_3_2 * M_2_0
18. l_5_2_0: M_2^* [enterocyte tracer] => M_5^* [blood tracer]
   rate = L_5_2 * M_2_0
19. l_4_3_0: M_3,8^* [delay tracer] => M_4^* [liver tracer]
   rate = L_4_3 * M_3_8_0
20. l_5_4_0: M_4^* [liver tracer] => M_5^* [blood tracer]
   rate = L_5_4 * M_4_0
21. l_6_5_0: M_5^* [blood tracer] => M_6^* [liver tracer]
   rate = L_6_5 * M_5_0
22. l_5_6_0: M_6^* [liver tracer] => M_5^* [blood tracer]
   rate = L_5_6 * M_6_0
23. l_7_5_0: M_5^* [blood tracer] => M_7^* [other tracer]
   rate = L_7_5 * M_5_0
24. l_5_7_0: M_7^* [other tracer] => M_5^* [blood tracer]
   rate = L_5_7 * M_7_0
25. w_6_0: M_6^* [liver tracer] => (nothing)
   rate = W_6 * M_6_0
26. l_8_5_0: M_5^* [blood tracer] => M_8,1^* [delay tracer]
   rate = L_8_5 * M_5_0
27. w_8_0: M_8,8^* [delay tracer] => (nothing)
   rate = W_8 * M_8_8_0
28. D_3_1: M_3,1 [delay] => M_3,2 [delay]
   rate = 8 / tau_3 * M_3_1
29. D_3_2: M_3,2 [delay] => M_3,3 [delay]
   rate = 8 / tau_3 * M_3_2
30. D_3_3: M_3,3 [delay] => M_3,4 [delay]
   rate = 8 / tau_3 * M_3_3
31. D_3_4: M_3,4 [delay] => M_3,5 [delay]
   rate = 8 / tau_3 * M_3_4
32. D_3_5: M_3,5 [delay] => M_3,6 [delay]
   rate = 8 / tau_3 * M_3_5
33. D_3_6: M_3,6 [delay] => M_3,7 [delay]
   rate = 8 / tau_3 * M_3_6
34. D_3_7: M_3,7 [delay] => M_3,8 [delay]
   rate = 8 / tau_3 * M_3_7
35. D_3_1_0: M_3,1^* [delay tracer] => M_3,2^* [delay tracer]
   rate = 8 / tau_3 * M_3_1_0
36. D_3_2_0: M_3,2^* [delay tracer] => M_3,3^* [delay tracer]
   rate = 8 / tau_3 * M_3_2_0
37. D_3_3_0: M_3,3^* [delay tracer] => M_3,4^* [delay tracer]
   rate = 8 / tau_3 * M_3_3_0
38. D_3_4_0: M_3,4^* [delay tracer] => M_3,5^* [delay tracer]
   rate = 8 / tau_3 * M_3_4_0
39. D_3_5_0: M_3,5^* [delay tracer] => M_3,6^* [delay tracer]
   rate = 8 / tau_3 * M_3_5_0
40. D_3_6_0: M_3,6^* [delay tracer] => M_3,7^* [delay tracer]
   rate = 8 / tau_3 * M_3_6_0
41. D_3_7_0: M_3,7^* [delay tracer] => M_3,8^* [delay tracer]
   rate = 8 / tau_3 * M_3_7_0
42. D_8_1: M_8,1 [delay] => M_8,2 [delay]
   rate = 8 / tau_8 * M_8_1
43. D_8_2: M_8,2 [delay] => M_8,3 [delay]
   rate = 8 / tau_8 * M_8_2
44. D_8_3: M_8,3 [delay] => M_8,4 [delay]
   rate = 8 / tau_8 * M_8_3
45. D_8_4: M_8,4 [delay] => M_8,5 [delay]
   rate = 8 / tau_8 * M_8_4
46. D_8_5: M_8,5 [delay] => M_8,6 [delay]
   rate = 8 / tau_8 * M_8_5
47. D_8_6: M_8,6 [delay] => M_8,7 [delay]
   rate = 8 / tau_8 * M_8_6
48. D_8_7: M_8,7 [delay] => M_8,8 [delay]
   rate = 8 / tau_8 * M_8_7
49. D_8_1_0: M_8,1^* [delay tracer] => M_8,2^* [delay tracer]
   rate = 8 / tau_8 * M_8_1_0
50. D_8_2_0: M_8,2^* [delay tracer] => M_8,3^* [delay tracer]
   rate = 8 / tau_8 * M_8_2_0
51. D_8_3_0: M_8,3^* [delay tracer] => M_8,4^* [delay tracer]
   rate = 8 / tau_8 * M_8_3_0
52. D_8_4_0: M_8,4^* [delay tracer] => M_8,5^* [delay tracer]
   rate = 8 / tau_8 * M_8_4_0
53. D_8_5_0: M_8,5^* [delay tracer] => M_8,6^* [delay tracer]
   rate = 8 / tau_8 * M_8_5_0
54. D_8_6_0: M_8,6^* [delay tracer] => M_8,7^* [delay tracer]
   rate = 8 / tau_8 * M_8_6_0
55. D_8_7_0: M_8,7^* [delay tracer] => M_8,8^* [delay tracer]
   rate = 8 / tau_8 * M_8_7_0

Rules and equations
- T_1 = M_1 / U_1
- T_2 = M_2 / U_1
- T_3 = tau_3
- T_4 = M_4 / U_1
- T_5 = M_5 / U_1
- T_6 = M_6 / U_1
- T_7 = M_7 / U_1
- T_8 = tau_8
- T = T_1 + T_2 + T_3 + T_4 + T_5 + T_6 + T_7 + T_8
- TBS = M_6 + M_7
- Fa = M_6_0 + M_7_0
- SAp = M_5_0 / M_5
- SAs = (M_6_0 + M_7_0) / (M_6 + M_7)
- S = {SAp / SAs if SAs > 0; otherwise 0}
- FaS = Fa * S

Parameters
U_1 = 1.73687 umol per day; L_2_1 = 30 per day; W_1 = 9.99 per day; L_3_2 = 30 per day; L_5_2 = 0.3 per day; L_4_3 = 1 per day; L_5_4 = 0.946414 per day; L_6_5 = 5.23994 per day; L_5_6 = 0.0184312 per day; L_7_5 = 4.73927 per day; L_5_7 = 0.302567 per day; W_6 = 0.00070779 per day
L_8_5 = 0.19378 per day; W_8 = 1 per day; t_1 day; t_2 day; t_3 day; t_4 day; t_5 day; t_6 day; t_7 day; t_8 day; tau_3 = 0.129438 day; tau_8 = 0.052 day

Initial assignments
- t_1 = 1 / (L_2_1 + W_1)
- t_2 = 1 / (L_3_2 + L_5_2)
- t_3 = 1 / L_4_3
- t_4 = 1 / L_5_4
- t_5 = 1 / (L_6_5 + L_7_5 + L_8_5)
- t_6 = 1 / (L_5_6 + W_6)
- t_7 = 1 / L_5_7
- t_8 = 1 / W_8

This is Green et al, 2024 (BioModels MODEL2411290001).

Organism: Homo sapiens
Publication: doi:10.1016/j.cdnut.2024.104484

"Use of Population-Based Compartmental Modeling and Retinol Isotope Dilution to Study Vitamin A Kinetics and Total Body Stores Among Ghanaian Women of Reproductive Age" by Mike Green and friends (2024)
The original model was coded in WinSAAM. There the delay compartments were modelled as a series of connected pseudo-compartments. We use the same approach here.